One subsystem of Curated model of A. baumannii ATCC 19606 (BioModels MODEL2406250008), a genome-scale metabolic model of Acinetobacter baumannii ATCC 19606 = CIP 70.34 = JCM 6841: 6 reactions.

1. Peptidoglycan precursor biosynthesis
   Undecaprenyl-diphospho-N-acetylmuramoyl-(N-acetylglucosamine)-L-alanyl-D-isoglutaminyl-L-lysyl-(glycyl)5-D-alanyl-D-alanine -> di-trans,poly-cis-Undecaprenyl diphosphate + Peptidoglycan precursor  (cytoplasm)

2. Protein biosynthesis
   0.488 L-Alanine + 0.281 L-Arginine + 0.229 L-Asparagine + 0.229 L-Aspartate + 0.087 L-Cysteine + 0.25 L-Glutamate + 0.25 L-Glutamine + 0.582 Glycine + 0.09 L-Histidine + 0.276 L-Isoleucine + 0.428 L-Leucine + 0.326 L-Lysine + 0.146 L-Methionine + 0.176 L-Phenylalanine + 0.21 L-Proline + 0.205 L-Serine + 0.241 L-Threonine + 0.054 L-Tryptophan + 0.131 L-Tyrosine + 0.402 L-Valine + 40 ATP -> 40 ADP + 40 Orthophosphate + Proteins  (cytoplasm)

3. DNA biosynthesis, EC 2.7.7.7
   0.987 dATP + 0.631 dGTP + 0.631 dCTP + 0.987 dTTP + 4.4 ATP -> 4.4 ADP + 4.4 Orthophosphate + 3.237 Diphosphate + DNA (biomass component)  (cytoplasm)

4. RNA biosynthesis, EC 2.7.7.6
   2.045 ATP + 0.92 GTP + 0.686 CTP + 0.689 UTP -> 1.25 ADP + 1.25 Orthophosphate + 3.091 Diphosphate + RNA  (cytoplasm)

5. Phospholipid biosynthesis
   0.168 Cardiolipin (biomass component) + 0.548 Phosphatidylethanolamine + 0.302 Phosphatidylglycerol + 0.12 2-Acyl-sn-glycero-3-phosphoethanolamine -> Phospholipids (biomass component)  (cytoplasm)

6. Lipid biosynthesis
   0.058 Decanoyl-[acp] + 0.185 Dodecanoyl-[acyl-carrier protein] + 0.013 Tetradecanoyl-[acp] + 0.012 Pentadecanoyl-[acyl-carrier protein] + 1.082 Hexadecanoyl-[acp] + 0.74 Hexadecenoyl-[acyl-carrier protein] + 0.067 Heptadecanoyl-[acyl-carrier protein] + 0.06 Heptadecenoyl-[acyl-carrier protein] + 0.032 Octadecanoyl-[acyl-carrier protein] + 1.443 Oleoyl-[acyl-carrier protein] + 0.157 beta-hydroxy dodecanoic acid -> Lipids other than phospholipid + 3.692 Acyl-carrier protein  (cytoplasm)

Subsystem: BIOMASS